CDP-diacylglycerol degradation in Mycobacterium bovis (strain ATCC BAA-935 / AF2122/97)

Class: Phospholipid metabolism

Sub-pathway: phosphatidate from CDP-diacylglycerol
Step 1 of 1: Probable CDP-diacylglycerol pyrophosphatase, gene cdh (BQ2027_MB2311), UniProt P63752, EC 3.6.1.26
  a CDP-1,2-diacyl-sn-glycerol + H2O = a 1,2-diacyl-sn-glycero-3-phosphate + CMP + 2 H(+) [RHEA:15221]
  Location: Cell membrane; Single-pass membrane protein
